AURKA Activation by TPX2

Organism: Homo sapiens
Source: Reactome R-HSA-8854518; GO: regulation of G2/M transition of mitotic cell cycle (GO:0010389)

TPX2 binds to aurora kinase A (AURKA) at centrosomes and promotes its activation by facilitating AURKA active conformation and autophosphorylation of the AURKA threonine residue T288 (Bayliss et al. 2003, Xu et al. 2011, Giubettini et al. 2011, Dodson and Bayliss 2012).
PMID: 22094468, 21147853, 14580337, 21347367

Parent pathway: G2/M Transition

Steps in order:

Step 1. TPX2 binds AURKA at centrosomes
Equation: Centrosome:AURKA + HMMR + TPX2 => Centrosome:AURKA:TPX2:HMMR
Compartment: cytosol
TPX2 binds to aurora kinase A (AURKA) at centrosomes. The first 43 amino acids at the N-terminus of TPX2 are needed for binding to AURKA (Bayliss et al. 2003). HMMR (RHAMM) binds to TPX2 (Groen et al. 2004, Maxwell et al. 2005) and is involved in the proper localization of TPX2 to centrosomes and TPX2-mediated AURKA activation (Chen et al. 2014, Scrofani et al. 2015).
TPX2 binding to Aurora A protects premature AURKA degradation by APC/C-mediated proteolysis during early mitosis. TPX2 differentially regulates AURKA stability, activity and localization. While amino acids 1-43 in TPX2 facilitate complex formation between AURKA and TPX2 and promote kinase activation, they are insufficient for AURKA targeting to the mitotic spindle (Giubettini et al. 2011).
Where:
  Centrosome:AURKA = complex of centrosome, AURKA
  centrosome = complex of ALMS1, Cep290, Cep57, SSNA1, NINL, DYNLL1, PCM1, CEP250, NEK2, PRKACA, TUBA1A, TUBB4A, DCTN3, TUBA4A, TUBG1, Cep152, OFD1, TUBB4B, FOP (CEP43), YWHAG, Cep192, Cep78, CDK5RAP2, SFI1, AKAP9, Cep72, CSNK1E, NDE1, CCP110, Cep164, CPAP, Cep76, PCNT, Cep41, DYNC1I2, CSNK1D, SDCCAG8, Cep63, Cep131, NEDD1, Clasp1, CDK1, PLK4, PRKAR2B, ODF2, Cep135, DCTN1-2, CETN2, PLK1, MAPRE1, CKAP5, YWHAE, TUBB, DCTN2, HSP90AA1(2-732), HAUS complex, ACTR1A, DYNC1H1, CNTRL, PPP2R1A, PAFAH1B1, Cep70
  HAUS complex = complex of HAUS5, HAUS6, HAUS1, HAUS3, HAUS8, HAUS2, HAUS4, HAUS7
  Centrosome:AURKA:TPX2:HMMR = complex of Centrosome:AURKA, HMMR, TPX2
PMID: 15705883, 21147853, 25532896, 14580337, 24875404, 15498487
Followed by: step 2

Step 2. TPX2 promotes AURKA autophosphorylation
Equation: Centrosome:AURKA:TPX2:HMMR + ATP => ADP + Centrosome:p-T288-AURKA:TPX2:HMMR
Compartment: cytosol
Enzyme or catalyst: Centrosome:AURKA:TPX2:HMMR, protein serine/threonine kinase activity (active unit: AURKA) (EC 2.7.11.-)
TPX2 promotes aurora kinase A (AURKA) activation via autophosphorylation of AURKA on threonine residue T288. Continuous association of TPX2 with AURKA facilitates active state conformation of AURKA and may prevent inactivation of AURKA by protein phosphatases (Bayliss et al. 2003).
Molecular dynamic simulations suggest the existence of two TPX2-dependent switches for Aurora A activation. 1) TPX2 binding to Aurora A forces lysine residue K143 of AURKA into an “open” state, which pulls ADP out of the ATP binding site in AURKA to promote kinase activation. 2) Arginine residue R180 of AURKA undergoes a “closed” movement upon TPX2 binding, thus capturing phosphorylated threonine T288 of AURKA into a buried position and locking AURKA in its active conformation. The existence of two TPX2-dependent switches in AURKA activation was further verified by the analysis of two AURKA mutants (K143A and R180A) (Xu et al. 2011).AURKA activation is enabled through phosphorylation and TPX2 binding; these two activating switches act synergistically and withough a predefined order (Dodson and Bayliss 2012).
Where:
  Centrosome:p-T288-AURKA:TPX2:HMMR = complex of HMMR, TPX2, Centrosome:p-T288-AURKA
  Centrosome:p-T288-AURKA = complex of centrosome, p-T288-AURKA
  p-T288-AURKA: with O-phospho-L-threonine at 288
PMID: 22094468, 14580337, 21347367

Genes (72): ACTR1A, AKAP9, ALMS1, AURKA, CCP110, CDK1, CDK5RAP2, CEP131, CEP135, CEP152, CEP164, CEP192, CEP250, CEP290, CEP41, CEP43, CEP57, CEP63, CEP70, CEP72, CEP76, CEP78, CETN2, CKAP5, CLASP1, CNTRL, CPAP, CSNK1D, CSNK1E, DCTN1, DCTN2, DCTN3, DYNC1H1, DYNC1I2, DYNLL1, HAUS1, HAUS2, HAUS3, HAUS4, HAUS5, HAUS6, HAUS7, HAUS8, HMMR, HSP90AA1, MAPRE1, NDE1, NEDD1, NEK2, NINL, ODF2, OFD1, PAFAH1B1, PCM1, PCNT, PLK1, PLK4, PPP2R1A, PRKACA, PRKAR2B, SDCCAG8, SFI1, SSNA1, TPX2, TUBA1A, TUBA4A, TUBB, TUBB4A, TUBB4B, TUBG1, YWHAE, YWHAG